Ortholog: inhibitor of growth protein 2
KEGG ortholog K19198
Symbol: ING2

Functional classification:
* KEGG Orthology (KO) > Brite Hierarchies > Protein families: genetic information processing > Chromosome and associated proteins
* Chromosome and associated proteins > Eukaryotic type > Histone modification proteins > HDAC complexes > Sin3A-HDAC complex

Genes in model organisms:
* Homo sapiens (human): ING2
* Mus musculus (house mouse): Ing2
* Rattus norvegicus (rat): Ing2
* Danio rerio (zebrafish): ing2

Cross-references:
* GO: 0035064

References:
* Nagashima M et al. DNA damage-inducible gene p33ING2 negatively regulates cell proliferation through acetylation of p53. Proc Natl Acad Sci U S A 98:9671-6 (2001) PMID:11481424
